Lipid IV(A) biosynthesis in Anaeromyxobacter dehalogenans (strain ATCC BAA-258 / DSM 21875 / 2CP-1)

Class: Glycolipid biosynthesis

Sub-pathway: lipid IV(A) from (3R)-3-hydroxytetradecanoyl-[acyl-carrier-protein] and UDP-N-acetyl-alpha-D-glucosamine
Step 1 of 6: Acyl-[acyl-carrier-protein]--UDP-N-acetylglucosamine O-acyltransferase, gene lpxA (A2cp1_1213), UniProt B8JFW9, EC 2.3.1.129
  a (3R)-hydroxyacyl-[ACP] + UDP-N-acetyl-alpha-D-glucosamine = a UDP-3-O-[(3R)-3-hydroxyacyl]-N-acetyl-alpha-D-glucosamine + holo-[ACP] [RHEA:67812]
  Location: Cytoplasm
  Function: Involved in the biosynthesis of lipid A, a phosphorylated glycolipid that anchors the lipopolysaccharide to the outer membrane of the cell.
  Evidence for the pathway: by sequence model
Step 6 of 6: Tetraacyldisaccharide 4'-kinase, gene lpxK (A2cp1_2794), UniProt B8JE66, EC 2.7.1.130
  a lipid A disaccharide + ATP = a lipid IVA + ADP + H(+) [RHEA:67840]
  Evidence for the pathway: by sequence model
